L-serine biosynthesis in Xanthomonas campestris pv. campestris (strain 8004)

Class: Amino-acid biosynthesis

Sub-pathway: L-serine from 3-phospho-D-glycerate
Step 2 of 3: Phosphoserine aminotransferase, gene serC (XC_2645), UniProt Q4UTC9, EC 2.6.1.52
  O-phospho-L-serine + 2-oxoglutarate = 3-phosphooxypyruvate + L-glutamate [RHEA:14329]
  4-(phosphooxy)-L-threonine + 2-oxoglutarate = (R)-3-hydroxy-2-oxo-4-phosphooxybutanoate + L-glutamate [RHEA:16573]
  Cofactors: pyridoxal 5'-phosphate
  Location: Cytoplasm
  Evidence for the pathway: by sequence model
